putative amide transporter protein
KEGG ortholog K22112
Symbol: amiS

## Functional classification
- KEGG Orthology (KO) > Brite Hierarchies > Protein families: signaling and cellular processes > Transporters
- Transporters > Other transporters > Pores ion channels

## Genes in model organisms
- Pseudomonas aeruginosa PAO1: PA3362

## Cross-references
- TC: 1.A.29.1.1 1.A.29.1.2 1.A.29.1.6

## References
- Wilson SA et al. Identification of two new genes in the Pseudomonas aeruginosa amidase operon, encoding an ATPase (AmiB) and a putative integral membrane protein (AmiS). J Biol Chem 270:18818-24 (1995) PMID:7642533
- Chebrou H et al. Amide metabolism: a putative ABC transporter in Rhodococcus sp. R312. Gene 182:215-8 (1996) PMID:8982091
